BSC6 (SGD:S000005497)
Organism: Saccharomyces cerevisiae S288C
Type: Gene Ontology causal activity model

Annotated activities:
- BSC6 has no recorded biological process [no data found: GO_REF:0000015]
- BSC6 has no recorded molecular function [no data found: GO_REF:0000015]
Other statements:
- BSC6 (located in COPI-coated vesicle) [high throughput direct assay: PMID 14562095]
- BSC6 (located in clathrin-coated vesicle) [high throughput direct assay: PMID 14562095]